# References for The Phage Mu Spanin (Spanin7) Family (TC 1.M.7)

Chamblee, J.S., J. Ramsey, Y. Chen, L.T. Maddox, C. Ross, K.H. To, J.L. Cahill, and R. Young. (2022). Endolysin Regulation in Phage Mu Lysis. mBio 13: e0081322.